SBML model, repository sybila/biodivine-boolean-models: Yeast Apoptosis (part 2 of 2)

Publication: PMID 23233838

Programmed cell death (PCD) is an essential cellular mechanism that is evolutionary conserved, mediated through various pathways and acts by integrating different stimuli. Many diseases such as neurodegenerative diseases and cancers are found to be caused by, or associated with, regulations in the cell death pathways. Yeast Saccharomyces cerevisiae, is a unicellular eukaryotic organism that shares with human cells components and pathways of the PCD and is therefore used as a model organism. Boolean modeling is becoming promising approach to capture qualitative behavior and describe essential properties of such complex networks. Here we present large literature-based and to our knowledge first Boolean model that combines pathways leading to apoptosis (a type of PCD) in yeast. Analysis of the yeast model confirmed experimental findings of anti-apoptotic role of Bir1p and pro-apoptotic role of Stm1p and revealed activation of the stress protein kinase Hog proposing the maximal level of activation upon heat stress. In addition we extended the yeast model and created an in silico humanized yeast in which human pro- and anti-apoptotic regulators Bcl-2 family and Valosin-contain protein (VCP) are included in the model. We showed that accumulation of Bax in silico humanized yeast shows apoptotic markers and that VCP is essential target of Akt Signaling. The presented Boolean model provides comprehensive description of yeast apoptosis network behavior. Extended model of humanized yeast gives new insights of how complex human disease like neurodegeneration can initially be tested.

- MT-Frag [cytosol]: level 1 if S_10 = 1 and not (S_25 = 1) or S_8 = 1 and not (S_30 = 1) or S_72 = 1; otherwise 0
   inputs: H2O2 [extracellular] (activates), MT-ALT [cytosol] (activates), DRE2_TAH18 [cytosol] (inhibits), FIS1 [cytosol] (inhibits), MDV1 [cytosol] (activates)
   *FIS1 negatively regulates MT-Frag *DRE2_TAH18 negatively regulates MT-Frag *MT-ALT positively regulates MT-Frag *H2O2 positively regulates MT-Frag *MDV1 positively regulates MT-Frag
- CDC48 [cytosol]: level 1 if S_32 = 1; otherwise 0
   inputs: HK [extracellular] (activates)
   *Housekeeping positively regulates CDC48
- SOD1 [cytosol]: level 1 if S_59 = 1; otherwise 0
   inputs: Heat [extracellular] (activates)
   *Heat positively regulates SOD1
- MMI1 [cytosol]: level 1 if S_32 = 1; otherwise 0
   inputs: HK [extracellular] (activates)
   *Housekeeping positively regulates MMI1
- CytC-MT [cytosol]: level 1 if S_14 = 1 or S_33 = 1; otherwise 0
   inputs: MCD1-MT [cytosol] (activates), AceticAcid [extracellular] (activates)
   *Acetic Acid positively regulates CytC-MT *MCD1-MT positively regulates CytC-MT
- PKA [cytosol]: level 1 if S_31 = 1 or S_59 = 1; otherwise 0
   inputs: RAS2 [cytosol] (activates), Heat [extracellular] (activates)
   Heat and RAS2 both independently positively regulate PKA [1,2,3].
- PTP3 [cytosol]: level 1 if S_13 = 1; otherwise 0
   inputs: HOG1-Dep [cytosol] (activates)
   *HOG1-Dep positively regulates PTP3
- DRE2_TAH18 [cytosol]: level 1 if S_32 = 1; otherwise 0
   inputs: HK [extracellular] (activates)
   *Housekeeping positively regulates DRE2_TAH18
- Protosom [cytosol]: level 1 if S_12 = 1; otherwise 0
   inputs: CDC6 [cytosol] (activates)
   *CDC6 positively regulates Protosom complex
- SVF1 [cytosol]: level 1 if S_32 = 1; otherwise 0
   inputs: HK [extracellular] (activates)
   *Housekeeping positively regulates SVF1
- CytC-CYT [cytosol]: level 1 if S_22 = 1 or S_18 = 1; otherwise 0
   inputs: CDC48 [cytosol] (activates), CytC-MT [cytosol] (activates)
   *CDC48 positively regulates CytC-CYT CytC-MT positively regulates CytC-CYT
- Tat-D [cytosol]: level 1 if S_34 = 1; otherwise 0
   inputs: MG2 [extracellular] (activates)
   *MG2 positively regulates Tat-D
- FIS1 [cytosol]: level 1 if S_32 = 1; otherwise 0
   inputs: HK [extracellular] (activates)
   *Housekeeping positively regulates FIS1
- RAS2 [cytosol]: level 1 if S_53 = 1 or S_64 = 1; otherwise 0
   inputs: TOR1 [cytosol] (activates), RedActinDyn [extracellular] (activates)
   *RedActinDyn positively regulates RAS2 *TOR1 positively regulates RAS2
- MCD1-MT [cytosol]: level 1 if S_32 = 1; otherwise 0
   inputs: HK [extracellular] (activates)
   *Housekeeping positively regulates MCD1-MT
- NUC1-NUC [cytosol]: level 1 if S_57 = 1; otherwise 0
   inputs: KAP123 [cytosol] (activates)
   *KAP123 positively regulates NUC1-NUC
- SDP1 [cytosol]: level 1 if S_47 = 1; otherwise 0
   inputs: MSN2-4 [cytosol] (activates)
   *MSN2-4 positively regulates SDP1
- DesCyclinCCDK8 [cytosol]: level 1 if not (S_5 = 1); otherwise 0
   inputs: SLT2 [cytosol] (inhibits)
   *SLT2 negatively regulates DesCyclinCCDK8
- Apoptosis [cytosol]: level 1 if S_11 = 1 and (not (S_69 = 1) or not (S_10 = 1) or not (S_40 = 1) or not (S_14 = 1)) and not (S_67 = 1) or S_43 = 1 and (S_69 = 1 and S_10 = 1 and S_11 = 1 and S_40 = 1 and S_14 = 1 or not (S_69 = 1) or not (S_10 = 1) or not (S_11 = 1) or not (S_40 = 1) or not (S_67 = 1) or not (S_14 = 1)) or S_58 = 1 and (not (S_69 = 1) or not (S_10 = 1) or not (S_11 = 1) or not (S_40 = 1) or not (S_14 = 1)) and not (S_67 = 1) or S_54 = 1 and (not (S_69 = 1) or not (S_10 = 1) or not (S_11 = 1) or not (S_40 = 1) or not (S_67 = 1) or not (S_14 = 1)) and not (S_40 = 1 and S_69 = 1 and S_67 = 1) or S_67 = 1 and (S_69 = 1 and S_10 = 1 and not (S_11 = 1) and not (S_44 = 1) and not (S_43 = 1) or (not (S_10 = 1) or not (S_11 = 1) or not (S_40 = 1) or not (S_14 = 1)) and not (S_69 = 1)) or S_40 = 1 and not (S_69 = 1) and not (S_10 = 1) and not (S_11 = 1) and not (S_67 = 1) and not (S_14 = 1) or S_14 = 1 and ((not (S_69 = 1) or not (S_10 = 1) or not (S_11 = 1) or not (S_40 = 1)) and not (S_67 = 1) or S_69 = 1 and S_40 = 1 and S_67 = 1 and not (S_10 = 1) and not (S_11 = 1) or S_69 = 1 and S_67 = 1 and not (S_10 = 1) and not (S_11 = 1) and not (S_40 = 1) and not (S_44 = 1) and not (S_54 = 1) and not (S_43 = 1) or S_10 = 1 and S_11 = 1 and S_40 = 1 and (not (S_69 = 1) or not (S_67 = 1))) or S_51 = 1 and (S_58 = 1 or (not (S_10 = 1) or not (S_11 = 1) or not (S_40 = 1) or not (S_14 = 1)) and not (S_69 = 1) and not (S_67 = 1)) or S_69 = 1 and (not (S_10 = 1) or not (S_11 = 1) or not (S_40 = 1) or not (S_14 = 1)) and not (S_67 = 1) or S_44 = 1 and (not (S_69 = 1) or not (S_10 = 1) or not (S_11 = 1) or not (S_40 = 1) or not (S_67 = 1) or not (S_14 = 1) or S_10 = 1 and S_11 = 1 and S_40 = 1 and S_14 = 1) or S_10 = 1 and (not (S_69 = 1) or not (S_11 = 1) or not (S_40 = 1) or not (S_14 = 1)) and not (S_67 = 1) or not (S_69 = 1 or S_10 = 1 or S_58 = 1 or S_40 = 1 or S_11 = 1 or S_44 = 1 or S_67 = 1 or S_51 = 1 or S_14 = 1 or S_54 = 1 or S_43 = 1); otherwise 0
   inputs: FVY10 [cytosol] (dual effect), H2O2 [extracellular] (dual effect), CPR3 [extracellular] (activates), BIR1 [cytosol] (dual effect), POR1-2 [cytosol] (dual effect), ROS-CYT [cytosol] (dual effect), SNO1 [cytosol] (dual effect), CU2 [extracellular] (activates), AceticAcid [extracellular] (dual effect), YCA1 [cytosol] (dual effect), DNA-Frag [cytosol] (dual effect)
   DNA-Frag positively regulates Apoptosis [1,4]. ROS-CYT positively regulates Apoptosis [1,5].
- BIR1 [cytosol]: level 1 if not (S_68 = 1); otherwise 0
   inputs: NMA111-NUC [cytosol] (inhibits)
   *NMA111-NUC negatively regulates BIR1 [1,2]
- HOS3 [cytosol]: level 1 if S_10 = 1; otherwise 0
   inputs: H2O2 [extracellular] (activates)
   *H2O2 positively regulates HOS3
- ROS-MT [cytosol]: level 1 if S_55 = 1 and not (S_73 = 1); otherwise 0
   inputs: NDI1 [cytosol] (activates), SOD2 [cytosol] (inhibits)
   NDI1 positively regulates ROS-MT in the absence of SOD2 NDI1 positively regulates ROS-MT in the absence of SOD2
- DNA-Frag [cytosol]: level 1 if S_29 = 1 or not (S_49 = 1 or S_29 = 1); otherwise 0
   inputs: STM1-NUC [cytosol] (inhibits), Tat-D [cytosol] (activates)
   Tat-D activates DNA-frag [1,2]. STM1-NUC deactivates DNA-Fra [1,3].
- ROS-CYT [cytosol]: level 1 if S_31 = 1 or S_55 = 1 or S_66 = 1 or S_2 = 1 or S_10 = 1 and not (S_15 = 1) or S_53 = 1 or S_38 = 1 or S_10 = 1 and not (S_27 = 1) or S_14 = 1 and not (S_27 = 1) or S_19 = 1 or S_18 = 1; otherwise 0
   inputs: H2O2 [extracellular] (activates), DesCyclinCCDK8 [cytosol] (activates), RAS2 [cytosol] (activates), Salt [extracellular] (activates), CDC48 [cytosol] (activates), NDI1 [cytosol] (activates), SVF1 [cytosol] (inhibits), RedActinDyn [extracellular] (activates), SOD1 [cytosol] (activates), EMC4 [cytosol] (inhibits), ESP1 [cytosol] (activates), AceticAcid [extracellular] (activates)
   CDC48 , DesCyclinCCDK8 [3], ESP1 [6], RAS2 [2], and NDI1 independently positively regulate ROS-CYT [1]. ROS-CYT is negatively regulated by SVF1 in the presence of H2O2 or Acetic Acid [1,7]. ROS-CYT is negatively regulated by EMC4 when in the presenc
- AIF1-MT [cytosol]: level 1 if S_32 = 1; otherwise 0
   inputs: HK [extracellular] (activates)
   *Housekeeping positively regulates AIF1-MT
- CAMP [cytosol]: level 1 if S_64 = 1 or S_62 = 1; otherwise 0
   inputs: TOR1 [cytosol] (activates), AdenylateCyclase [cytosol] (activates)
   *AdenylateCyclase positively regulates cAMP *TOR1 positively regulates cAMP
- MSN2-4 [cytosol]: level 1 if S_23 = 1; otherwise 0
   inputs: PKA [cytosol] (activates)
   PKA positively regulates MSN2-4.
- STM1-NUC [cytosol]: level 1 if S_60 = 1 and not (S_26 = 1); otherwise 0
   inputs: STM1-CYT [cytosol] (activates), Protosom [cytosol] (inhibits)
   *Protosom negatively regulates STM1-NUC in the presence of STM1-CYT
- MCD1-NUC [cytosol]: level 1 if S_2 = 1; otherwise 0
   inputs: ESP1 [cytosol] (activates)
   *ESP1 positively regulates MDC1-NUC
- PTP2 [cytosol]: level 1 if S_61 = 1; otherwise 0
   inputs: RLM1 [cytosol] (activates)
   The PTP2 protein is positively regulated by RLM1 [1,2].
- YCA1 [cytosol]: level 1 if S_44 = 1 or S_4 = 1 or S_28 = 1 or S_53 = 1 or S_66 = 1 and not (S_56 = 1) or S_17 = 1; otherwise 0
   inputs: SRO7 [cytosol] (inhibits), MT-Frag [cytosol] (activates), Salt [extracellular] (activates), RedActinDyn [extracellular] (activates), ROS-CYT [cytosol] (activates), CytC-CYT [cytosol] (activates), MEC1 [cytosol] (activates)
   *CytC-CYT positively regulates YCA1
- NDI1 [cytosol]: level 1 if S_32 = 1; otherwise 0
   inputs: HK [extracellular] (activates)
   *Housekeeping positively regulates NDI1
- SRO7 [cytosol]: level 1 if S_32 = 1; otherwise 0
   inputs: HK [extracellular] (activates)
   *Housekeeping positively regulates SRO7
- KAP123 [cytosol]: level 1 if S_70 = 1; otherwise 0
   inputs: NUC1-MT [cytosol] (activates)
   *NUC1-MT positively regulates KAP123
- STM1-CYT [cytosol]: level 1 if S_32 = 1; otherwise 0
   inputs: HK [extracellular] (activates)
   *Housekeeping positively regulates STM1-CYT
- RLM1 [cytosol]: level 1 if S_5 = 1 or S_65 = 1; otherwise 0
   inputs: HOG1 [cytosol] (activates), SLT2 [cytosol] (activates)
   HOG1 and SLT2 independently activate RLM1 [1,2]
- AdenylateCyclase [cytosol]: level 1 if S_31 = 1 or S_36 = 1; otherwise 0
   inputs: RAS2 [cytosol] (activates), Stress [extracellular] (activates)
   *RAS2 positively regulates Adenylate Cyclase *Stress negatively regulates Adenylate Cyclase
- TOR1 [cytosol]: level 1 if S_36 = 1; otherwise 0
   inputs: Stress [extracellular] (activates)
   *Stress positively regulates TOR1
- HOG1 [cytosol]: level 1 if S_24 = 1 and not (S_52 = 1) or S_36 = 1 or S_52 = 1 and not (S_24 = 1) or not (S_52 = 1 or S_24 = 1 or S_36 = 1); otherwise 0
   inputs: PTP2 [cytosol] (dual effect), PTP3 [cytosol] (dual effect), Stress [extracellular] (activates)
   *PTP2 negatively regulates HOG1 *PTP3 negatively regulates HOG1 *Stress positively regulates HOG1
- SNO1 [cytosol]: level 1 if S_32 = 1; otherwise 0
   inputs: HK [extracellular] (activates)
   *Housekeeping positively regulates SNO1
- NMA111-NUC [cytosol]: level 1 if S_1 = 1; otherwise 0
   inputs: NMA111-CYT [cytosol] (activates)
   *NMA111-CYT positively regulates NMA111-NUC
- FVY10 [cytosol]: level 1 if S_32 = 1; otherwise 0
   inputs: HK [extracellular] (activates)
   *Housekeeping positively regulates FVY10
- NUC1-MT [cytosol]: level 1 if S_10 = 1; otherwise 0
   inputs: H2O2 [extracellular] (activates)
   *H2O2 positively regulates NUC1-MT
- AIF1-NUC [cytosol]: level 1 if S_45 = 1; otherwise 0
   inputs: AIF1-MT [cytosol] (activates)
   *AIF1-MT positively regulates AIF1-NUC
- MT-ALT [cytosol]: level 1 if S_21 = 1 or S_17 = 1 or S_31 = 1 or S_23 = 1; otherwise 0
   inputs: MT-Frag [cytosol] (activates), PKA [cytosol] (activates), RAS2 [cytosol] (activates), MMI1 [cytosol] (activates)
   *MMI1 positively regulates MT-ALT *MT-Frag positively regulates MT-ALT *PKA positively regulates MT-ALT *RAS2 positively regulates MT-ALT
- SOD2 [cytosol]: level 1 if S_32 = 1; otherwise 0
   inputs: HK [extracellular] (activates)
   *Housekeeping positively regulates SOD2